# dual specificity protein kinase YAK1
KEGG ortholog K18670
Symbol: YAK1
EC: 2.7.12.1

[Functional classification]
KEGG Orthology (KO) > Brite Hierarchies > Protein families: metabolism > Protein kinases
Enzymes > 2. Transferases > 2.7  Transferring phosphorus-containing groups > 2.7.12  Dual-specificity kinases (those acting on Ser/Thr and Tyr residues) > 2.7.12.1  dual-specificity kinase
Protein kinases > Serine/threonine kinases: CMGC group > DYRK family [OT]

[Genes in model organisms]
Saccharomyces cerevisiae (budding yeast): YAK1
Arabidopsis thaliana (thale cress): YAK1
Schizosaccharomyces pombe (fission yeast): ppk15
Oryza sativa japonica (Japanese rice): 4330444, 4336893

[Cross-references]
COG: COG0515

[References]
Aranda S et al. DYRK family of protein kinases: evolutionary relationships, biochemical properties, and functional roles. FASEB J 25:449-62 (2011) doi:10.1096/fj.10-165837
